# Nebivolol Action Pathway (New) (SMP0126215)

Organism: Homo sapiens
Category: Drug Action

## Summary
Nebivolol is a racemic mixture of 2 enantiomers where one is a beta adrenergic antagonist and the other acts as a cardiac stimulant without beta adrenergic activity. It can be administered orally, where it passes through hepatic portal circulation, and enters the bloodstream and travels to act on cardiomyocytes. In bronchial and vascular smooth muscle, nebivolol can compete with epinephrine for beta-2 adrenergic receptors. By competing with catecholamines for adrenergic receptors, it inhibits sympathetic stimulation of the heart. The reduction of neurotransmitters binding to beta receptor proteins in the heart inhibits adenylate cyclase type 1. Because adenylate cyclase type 1 typically activates cAMP synthesis, which in turn activates PKA production, which then activates SRC and nitric oxide synthase, its inhibition causes the inhibition of cAMP, PKA, SRC and nitric oxide synthase signaling. Following this chain of reactions, we see that the inhibition of nitric oxide synthase reduces nitric oxide production outside the cell which results in vasoconstriction. On a different end of this reaction chain, the inhibition of SRC in essence causes the activation of Caspase 3 and Caspase 9. This Caspase cascade leads to cell apoptosis. The net result of all these reactions is a decreased sympathetic effect on cardiac cells, causing the heart rate to slow and arterial blood pressure to lower; thus, nebivolol administration and binding reduces resting heart rate, cardiac output, afterload, blood pressure and orthostatic hypotension. By prolonging diastolic time, it can prevent re-infarction. One potentially less than desirable effect of non-selective beta blockers like nebivolol is the bronchoconstrictive effect exerted by antagonizing beta-2 adrenergic receptors in the lungs. Clinically, it is used to increase atrioventricular block to treat supraventricular dysrhythmias. Nebivolol also reduce sympathetic activity and is used to treat hypertension, angina, migraine headaches, and hypertrophic subaortic stenosis. Nebivolol can be found under the brand name Bystolic, some side effects of use of this drug may include headache, tiredness, weakness, and dizziness.

## Proteins
Tropomyosin alpha-1 chain (TPM1, P09493); Tropomyosin beta chain (TPM2, P07951); Beta-1 adrenergic receptor (ADRB1, P08588); Ryanodine receptor 2 (RYR2, Q92736); cAMP-dependent protein kinase type I-alpha regulatory subunit (PRKAR1A, P10644); Sodium/calcium exchanger 1 (SLC8A1, P32418); Sarcoplasmic/endoplasmic reticulum calcium ATPase 2 (ATP2A2, P16615); cAMP-dependent protein kinase catalytic subunit alpha (PRKACA, P17612)

## Compounds and other labels in the diagram
Activation; Adenosine diphosphate; Adenosine triphosphate; Calcium; Epinephrine; Nebivolol; Phosphate; Propranolol; Sodium; Troponin; Water

## References
PMID 29126136, PMID 26177892, PMID 31066991, PMID 10441323, PMID 10441324, PMID 2844796, PMID 1374913, PMID 11241183, PMID 14702039, PMID 15046072, PMID 8809036